MNXR130351: reaction in the MetaNetX namespace

Reaction: Kanamycin B phosphate + ADP = ATP + kanamycin B
Not balanced or not checked.
Compounds:
- Kanamycin B phosphate (MNXM168048; sabiorkM:26315)
- ADP (MNXM40333; chebi:456216), C10H12N5O10P2, charge -3, SMILES NC1=NC=NC2=C1N=CN2[C@@H]1O[C@H](COP(=O)([O-])OP(=O)([O-])[O-])[C@@H](O)[C@H]1O
- ATP (MNXM3; chebi:30616), C10H12N5O13P3, charge -4, SMILES NC1=NC=NC2=C1N=CN2[C@@H]1O[C@H](COP(=O)([O-])OP(=O)([O-])OP(=O)([O-])[O-])[C@@H](O)[C@H]1O
- kanamycin B (MNXM4629; chebi:58549), C18H42N5O10, charge 5, SMILES [NH3+]C[C@H]1O[C@H](O[C@H]2[C@H](O)[C@@H](O[C@H]3O[C@H](CO)[C@@H](O)[C@H]([NH3+])[C@H]3O)[C@H]([NH3+])C[C@@H]2[NH3+])[C@H]([NH3+])[C@@H](O)[C@@H]1O
EC numbers: 2.7.1

The same reaction in each source database:
- SABIO-RK 11253: ATP + Kanamycin B = ADP + Kanamycin B phosphate
